Cytomegalovirus DNA primase
KEGG ortholog K25239
Symbol: UL70
EC: 2.7.7.-

Pathways:
Viral replication (map03240)

Functional classification:
KEGG Orthology (KO) > Brite Hierarchies > Viral protein families > Viral proteins
Viral proteins > dsDNA viruses > Human cytomegalovirus (Human herpesvirus 5)

Cross-references:
GO: 0003896

References:
Shen A et al. Human cytomegalovirus primase UL70 specifically interacts with cellular factor Snapin. J Virol 85:11732-41 (2011) PMID:21917956
